Drug group: Iobenguane (131I)
KEGG drug group DG01194

## Members
* D03308  Iobenguane I 131 (USP); 3-Iodobenzylguanidine (131I) (JAN)  <JP>
* D04560  Iobenguane sulfate I 131 (USAN)

## Comment
* ATC code: V09IX02 V10XA02
